inos
Metabolism Regulation Maps. Organism: Homo sapiens.

Reactions and influences:
1. JAK1:JAK2:2xIFNGR2:2xIFNGR1 [PLASMA MEMBRANE] + 2xIFNG [EXTRACELLULAR SPACE] => 2xIFNG:2xIFNGR2:JAK1:JAK2:2xIFNGR1 [PLASMA MEMBRANE]
2. 2xIFNG:2xIFNGR2:JAK1:JAK2:2xIFNGR1 [PLASMA MEMBRANE] => 2xIFNG:2xIFNGR1 {phosphorylated}:2xIFNGR2:JAK1:JAK2 [PLASMA MEMBRANE] (stimulated by 2xIFNG:2xIFNGR2:JAK1:JAK2:2xIFNGR1 [PLASMA MEMBRANE])
3. STAT1 [CYTOSOL] => STAT1 {phosphorylated} [CYTOSOL] (stimulated by 2xIFNG:2xIFNGR1 {phosphorylated}:2xIFNGR2:JAK1:JAK2 [PLASMA MEMBRANE])
4. STAT1 {phosphorylated} [CYTOSOL] => 2xSTAT1 {phosphorylated} [CYTOSOL]
5. 2xSTAT1 {phosphorylated} [CYTOSOL] => 2xSTAT1 {phosphorylated} [NUCLEUS]
6. (synthesis) => IRF1 mRNA [NUCLEUS] (requires 2xSTAT1 {phosphorylated} [NUCLEUS] and IRF1 gene [NUCLEUS])
7. IRF1 mRNA [NUCLEUS] => IRF1 mRNA [CYTOSOL]
8. (synthesis) => IRF1 [CYTOSOL] (requires IRF1 mRNA [CYTOSOL])
9. IRF1 mRNA [CYTOSOL] => (degraded)
10. IRF1 [CYTOSOL] => IRF1 [NUCLEUS]
11. (synthesis) => iNOS mRNA [NUCLEUS] (requires IRF1 [NUCLEUS] and iNOS gene [NUCLEUS])
12. iNOS mRNA [NUCLEUS] => iNOS mRNA [CYTOSOL]
13. (synthesis) => iNOS [CYTOSOL] (requires iNOS mRNA [CYTOSOL])
14. iNOS mRNA [CYTOSOL] => (degraded)
15. CaM [CYTOSOL] + iNOS [CYTOSOL] => 2xCaM:2xiNOS [CYTOSOL]
16. arginine [CYTOSOL] + O2 [CYTOSOL] => citrulline [CYTOSOL] + NO [CYTOSOL] (catalysed by 2xCaM:2xiNOS [CYTOSOL])
17. NO [CYTOSOL] => NO [EXTRACELLULAR SPACE]
18. citrulline [CYTOSOL] + aspartate [CYTOSOL] => argininosuccinate [CYTOSOL] (catalysed by ASS1 [CYTOSOL])
19. argininosuccinate [CYTOSOL] => arginine [CYTOSOL] + fumarate [CYTOSOL] (catalysed by 2xASL [CYTOSOL])
20. arginine [EXTRACELLULAR SPACE] => arginine [CYTOSOL]

Genes: CALM1, CALM2, CALM3, NOS2, JAK1, JAK2, IFNGR2, IFNGR1, IFNG, IRF1, STAT1, ASL, ASS1

Small molecules and drugs: fumarate, aspartate, citrulline, O2, arginine, NO, argininosuccinate